Organism: Cyclocybe aegerita AAE3_06595
Core enzymes: TC (Class1)

Genes, in cluster order
- agr3 (QGA30879.1; 358 aa, +): terpene synthase Agr3

References: PMID 32233445, doi:10.1021/acschembio.0c00155

The cluster makes sesquiterpenes (FunBGCs FBGC00454).